Organism: Streptococcus ratti

Sub-pathway: putrescine from N-carbamoylputrescine (transferase route)
Step 1 of 1: Putrescine carbamoyltransferase, gene ptcA, UniProt B7S4N1, EC 2.1.3.6
  carbamoyl phosphate + putrescine = N-carbamoylputrescine + phosphate + H(+) [RHEA:21936]
  Location: Cytoplasm
  Function: Catalyzes the phosphorolysis of N-carbamoylputrescine to form carbamoyl phosphate and putrescine. Is involved in the degradation pathway of the polyamine agmatine.
  Evidence for the pathway: by sequence model

Pathway: putrescine biosynthesis via agmatine pathway (amine and polyamine biosynthesis) in Streptococcus ratti.
